MCCC2 (Homo sapiens): relations recorded in HumanCyc
These relations were computed from reaction records, so a cited paper may support only one of the underlying steps.

MCCC2 catalyses a step that follows the step catalysed by ALDH6A1 [PMID 10947204, 11170888]; SLC4A10 [PMID 11170888]; SLC4A5 [PMID 11170888, 11788353]; SLC4A8 [PMID 11133997, 11170888].